Pathway: N(7)-methylguanine-tRNA biosynthesis
Organism: Vibrio cholerae serotype O1 (strain M66-2)

Class: tRNA modification

Member: tRNA (guanine-N(7)-)-methyltransferase, gene trmB (VCM66_0438), UniProt C3LRX0, EC 2.1.1.33
  guanosine(46) in tRNA + S-adenosyl-L-methionine = N(7)-methylguanosine(46) in tRNA + S-adenosyl-L-homocysteine [RHEA:42708]
  Function: Catalyzes the formation of N(7)-methylguanine at position 46 (m7G46) in tRNA.
  Evidence for the pathway: by sequence model
